MNXR130053: aldose reductase

Reaction: 4-fluorobenzaldehyde + H(+) + NADPH = p-Fluorobenzyl alcohol + NADP(+)
Mass and charge balanced.
Compounds:
- 4-fluorobenzaldehyde (named as in the source reaction)
- H(+) (MNXM1; mnx:PROTON), H, charge 1, SMILES [H+]
- NADPH (MNXM738702; chebi:57783), C21H26N7O17P3, charge -4, SMILES NC(=O)C1=CN([C@@H]2O[C@H](COP(=O)([O-])OP(=O)([O-])OC[C@H]3O[C@@H](N4C=NC5=C4N=CN=C5N)[C@H](OP(=O)([O-])[O-])[C@@H]3O)[C@@H](O)[C@H]2O)C=CC1
- p-Fluorobenzyl alcohol (MNXM163879; sabiorkM:25134), C7H7FO, charge 0, SMILES OCC1=CC=C(F)C=C1
- NADP(+) (MNXM5; chebi:58349), C21H25N7O17P3, charge -3, SMILES NC(=O)C1=CC=C[N+]([C@@H]2O[C@H](COP(=O)([O-])OP(=O)([O-])OC[C@H]3O[C@@H](N4C=NC5=C4N=CN=C5N)[C@H](OP(=O)([O-])[O-])[C@@H]3O)[C@@H](O)[C@H]2O)=C1
EC numbers: 1.1.1.21 (aldose reductase)

The same reaction in each source database:
- SABIO-RK 10800: H+ + NADPH + 4-Fluorobenzaldehyde = NADP+ + p-Fluorobenzyl alcohol
